Organism: Homo sapiens

Regulation collected from pathway and interaction resources:
- Signalling regulators without a cited paper, each acts on [this complex]: ALDH1A1, ALDH1A2, ALDH1A3 [CellChatDB, CellPhoneDB]

Intercellular roles and location: intracellular, receptor, transmembrane

Target: CRABP2+RARA
Identifier: complex of P10276_P29373